# protein N-terminal glutamine amidohydrolase
KEGG ortholog K21286
Symbol: NTAQ1
EC: 3.5.1.122

[Reactions catalysed]
* L-Glutaminyl-peptide + H2O <=> L-Glutamyl-protein + Ammonia (R11560)

[Functional classification]
* KEGG Orthology (KO) > Not Included in Pathway or Brite > Unclassified: metabolism > Enzymes with EC numbers
* Enzymes > 3. Hydrolases > 3.5  Acting on carbon-nitrogen bonds, other than peptide bonds > 3.5.1  In linear amides > 3.5.1.122  protein N-terminal glutamine amidohydrolase

[Genes in model organisms]
* Homo sapiens (human): NTAQ1
* Mus musculus (house mouse): Ntaq1
* Drosophila melanogaster (fruit fly): tun
* Caenorhabditis elegans (nematode): R06C7.6
* Arabidopsis thaliana (thale cress): AT2G41760
* Rattus norvegicus (rat): Ntaq1
* Danio rerio (zebrafish): ntaq1
* Oryza sativa japonica (Japanese rice): OsJ_18401

[Cross-references]
* GO: 0070773

[References]
* Wang H et al. Glutamine-specific N-terminal amidase, a component of the N-end rule pathway. Mol Cell 34:686-95 (2009) doi:10.1016/j.molcel.2009.04.032
